L-isoleucine biosynthesis in Enterobacter sp. (strain 638)

Class: Amino-acid biosynthesis

Sub-pathway: L-isoleucine from 2-oxobutanoate
Step 2 of 4: Ketol-acid reductoisomerase (NADP(+)), gene ilvC (Ent638_4009), UniProt A4WG34, EC 1.1.1.86
  (2R)-2,3-dihydroxy-3-methylbutanoate + NADP(+) = (2S)-2-acetolactate + NADPH + H(+) [RHEA:22068]
  (2R,3R)-2,3-dihydroxy-3-methylpentanoate + NADP(+) = (S)-2-ethyl-2-hydroxy-3-oxobutanoate + NADPH + H(+) [RHEA:13493]
  Cofactors: Mg(2+)
  Function: Involved in the biosynthesis of branched-chain amino acids (BCAA). Catalyzes an alkyl-migration followed by a ketol-acid reduction of (S)-2-acetolactate (S2AL) to yield (R)-2,3-dihydroxy-isovalerate. In the isomerase reaction, S2AL is rearranged via a Mg-dependent methyl migration to produce 3-hydroxy-3-methyl-2-ketobutyrate (HMKB). In the reductase reaction, this 2-ketoacid undergoes a metal-dependent reduction by NADPH to yield (R)-2,3-dihydroxy-isovalerate.
  Evidence for the pathway: by sequence model
Step 3 of 4: Dihydroxy-acid dehydratase, gene ilvD (Ent638_4012), UniProt A4WG37, EC 4.2.1.9
  (2R)-2,3-dihydroxy-3-methylbutanoate => 3-methyl-2-oxobutanoate + H2O [RHEA:24809]
  (2R,3R)-2,3-dihydroxy-3-methylpentanoate => (S)-3-methyl-2-oxopentanoate + H2O [RHEA:27694]
  Cofactors: [2Fe-2S] cluster, Mg(2+)
  Evidence for the pathway: by sequence model
